Pathway: NAD(+) biosynthesis
Organism: Escherichia coli O157:H7

Class: Cofactor biosynthesis

Sub-pathway: iminoaspartate from L-aspartate (oxidase route)
Step 1 of 1: L-aspartate oxidase, gene nadB (Z3856), UniProt Q8XA23, EC 1.4.3.16, 1.5.99.-
  L-aspartate + O2 => iminosuccinate + H2O2 [RHEA:25876]
  fumarate + L-aspartate => iminosuccinate + succinate [RHEA:30043]
  Cofactors: FAD
  Location: Cytoplasm
  Function: Catalyzes the oxidation of L-aspartate to iminoaspartate, the first step in the de novo biosynthesis of NAD(+) (By similarity). Can use either oxygen or fumarate as electron acceptors, which allows the enzyme to be functional under aerobic and anaerobic conditions (By similarity).
  Evidence for the pathway: by similarity

Sub-pathway: nicotinate D-ribonucleotide from nicotinate
Step 1 of 1: Nicotinate phosphoribosyltransferase, gene pncB (Z1279), UniProt Q8XDE8, EC 6.3.4.21
  5-phospho-alpha-D-ribose 1-diphosphate + nicotinate + ATP + H2O = nicotinate beta-D-ribonucleotide + ADP + phosphate + diphosphate [RHEA:36163]
  Evidence for the pathway: by sequence model

Sub-pathway: deamido-NAD(+) from nicotinate D-ribonucleotide
Step 1 of 1: Nicotinate-nucleotide adenylyltransferase, gene nadD (Z0786), UniProt Q8XBP0, EC 2.7.7.18
  nicotinate beta-D-ribonucleotide + ATP + H(+) = deamido-NAD(+) + diphosphate [RHEA:22860]
  Function: Catalyzes the reversible adenylation of nicotinate mononucleotide (NaMN) to nicotinic acid adenine dinucleotide (NaAD).

Sub-pathway: NAD(+) from deamido-NAD(+) (ammonia route)
Step 1 of 1: NH(3)-dependent NAD(+) synthetase, gene nadE (Z2770), UniProt Q8XDZ9, EC 6.3.1.5
  deamido-NAD(+) + NH4(+) + ATP = AMP + diphosphate + NAD(+) + H(+) [RHEA:21188]
  Function: Catalyzes the ATP-dependent amidation of deamido-NAD to form NAD. Uses ammonia as a nitrogen source.
  Evidence for the pathway: by sequence model

Sub-pathway: quinolinate from iminoaspartate
Step 1 of 1: Quinolinate synthase, gene nadA (Z0919), UniProt Q8X963, EC 2.5.1.72
  iminosuccinate + dihydroxyacetone phosphate => quinolinate + phosphate + 2 H2O + H(+) [RHEA:25888]
  Cofactors: [4Fe-4S] cluster
  Location: Cytoplasm
  Function: Catalyzes the condensation of iminoaspartate with dihydroxyacetone phosphate to form quinolinate.
  Evidence for the pathway: by sequence model
